Transmembrane ion transport proteins and mechanisms thought to be involved in the regulatory volume decrease (RVD) of sperm
Major regulatory mechanisms involved in sperm motility. Rute Pereira, et al. Asian J Androl. 2017 Jan-Feb;19(1):5-14. PMC5227674, F4

Transmembrane ion transport proteins and mechanisms thought to be involved in the regulatory volume decrease (RVD) of sperm. Reduction of cell volume is characterized by H2O removal via aquaporins (blue tubules) due to K+ and Cl− efflux via K+ and Cl− channels and co-transporters (red tubules) and coupled Cl−/HCO3− exchangers (brown tubules). Protein kinase-C (PKC) and tyrosine kinase (TK) are believed to be involved in the signaling sequence that leads to deactivation of the regulatory mechanism by closing and keeping closed the anion channel (inactive state). Inhibition of PKC, probably by dephosphorylation of the residues phosphorylated by PKC, which results in activation of the channel, increases the isotonic cell volume. Protein phosphatase 1 (PP1) may be involved in the signaling sequence that leads to the activation of the regulatory mechanism, possibly by the opening the ion channels (active state) and thus reducing the cell volume. The inhibition of PP1 results in blocked RVD. The TK and tyrosine phosphatase (TP) are believed to be involved in the activation and regulation of PP1 activity. Besides PP1, PKC, TK, and TP regulation is also assumed that cAMP-dependent pathway and Ca2+ channels (not represented) are also involved in regulation of sperm volume. Under hypotonic conditions, forskolin, a potent stimulator of soluble adenylyl cyclase (sAC), activates sAC that in turn leads to an increase in cAMP levels. This increase of cAMP levels may cause an activation of the mechanism of RVD (opening the ion channels). By contrast, activation of phosphodiesterase, an enzyme belonging to a group of enzymes that degrades the phosphodiester bond in the second messenger molecules cAMP, results in decrease of cAMP levels with opposite effects.

Candidate Mus musculus genes, from OCR of the figure and alias matching: tp, tk, H20
